Automatic matches of the figure's words to Homo sapiens gene names (unchecked): OFCC1, CSE1L, CTNND1, BCAR1, TMX2-CTNND1, UPF1, SMG1, EVC, SLC5A3, UBR5

Caption: Schematic representation of enzymatic steps from Acetyl-Coa leading to the Δ5 sterol biosynthetic pathway, illustrating the lanosterol (LSS, in invertebrates) biosynthesis route leading to cholesterol and the cycloartenol (CAS, in plants) biosynthesis route leading to stigmasterol. With the exception of FDFT1, farnesyl-diphosphate farnesyltransferase 1, all enzymatic abbreviations and EC numbers for vertebrate and plant enzymes are detailed in Table 1. Each enzymatic reaction is highlighted in red on the corresponding chemical structures. The first cyclic products of each sterol biosynthesis pathway, as well as the final sterols, are highlighted in bold
Paper: Loss of Sterol Biosynthesis in Economically Important Plant Pests and Pathogens: A Review of a Potential Target for Pest Control. Paul Dahlin, et al. Biomolecules. 2024 Nov;14(11). PMC11591786, F2
Pathway figure: Loss of Sterol Biosynthesis in Economically Important Plant Pests and Pathogens: A Review of a Potential Target for Pest Control
